Insect hormone biosynthesis in Saccharomyces cerevisiae S288C
Subsystem of yeast-GEM, a genome-scale metabolic model of Saccharomyces cerevisiae S288C, version 9.1.1. It holds 1 reaction and 1 gene.

reaction | equation | compartment | EC | gene rule | PMID
r_4307: farnesal:NAD+ oxidoreductase | H2O + NAD + 2-trans,6-trans-Farnesal ⇌ 2 H+ + NADH + Farnesoic acid | cytoplasm | 1.2.1.3 | HFD1 | -